Chenodeoxycholic Acid (part 2 of 11)
Homo sapiens, Comparative Toxicogenomics Database, MeSH D002635

- [Tartrazine co-treated with Glycochenodeoxycholic Acid co-treated with Deoxycholic Acid co-treated with Chenodeoxycholic Acid co-treated with Glycodeoxycholic Acid co-treated with Glycocholic Acid] results in decreased expression of AFM mRNA (PMID 34589561)
- [Glycochenodeoxycholic Acid co-treated with Deoxycholic Acid co-treated with Chenodeoxycholic Acid co-treated with Glycodeoxycholic Acid co-treated with Glycocholic Acid] results in decreased expression of AGXT2 mRNA (PMID 34589561)
- [6-hydroxy-5-((p- sulfophenyl)azo)-2-naphthalenesulfonic acid disodium salt co-treated with Glycochenodeoxycholic Acid co-treated with Deoxycholic Acid co-treated with Chenodeoxycholic Acid co-treated with Glycodeoxycholic Acid co-treated with Glycocholic Acid] results in decreased expression of AHSG mRNA (PMID 34589561)
- [Acetaminophen co-treated with Glycochenodeoxycholic Acid co-treated with Deoxycholic Acid co-treated with Chenodeoxycholic Acid co-treated with Glycodeoxycholic Acid co-treated with Glycocholic Acid] results in decreased expression of AHSG mRNA (PMID 34589561)
- [Tartrazine co-treated with Glycochenodeoxycholic Acid co-treated with Deoxycholic Acid co-treated with Chenodeoxycholic Acid co-treated with Glycodeoxycholic Acid co-treated with Glycocholic Acid] results in decreased expression of AHSG mRNA (PMID 34589561)
- [Cyclosporine co-treated with Glycochenodeoxycholic Acid co-treated with Deoxycholic Acid co-treated with Chenodeoxycholic Acid co-treated with Glycodeoxycholic Acid co-treated with Glycocholic Acid] results in decreased expression of AKR1A1 mRNA (PMID 32152650)
- [6-hydroxy-5-((p- sulfophenyl)azo)-2-naphthalenesulfonic acid disodium salt co-treated with Glycochenodeoxycholic Acid co-treated with Deoxycholic Acid co-treated with Chenodeoxycholic Acid co-treated with Glycodeoxycholic Acid co-treated with Glycocholic Acid] results in increased expression of AKR1C1 mRNA (PMID 34589561)
- [Tartrazine co-treated with Glycochenodeoxycholic Acid co-treated with Deoxycholic Acid co-treated with Chenodeoxycholic Acid co-treated with Glycodeoxycholic Acid co-treated with Glycocholic Acid] results in increased expression of AKR1C1 mRNA (PMID 34589561)
- [Glycochenodeoxycholic Acid co-treated with Deoxycholic Acid co-treated with Chenodeoxycholic Acid co-treated with Glycodeoxycholic Acid co-treated with Glycocholic Acid co-treated with 6-hydroxy-5-((p- sulfophenyl)azo)-2-naphthalenesulfonic acid disodium salt] results in decreased expression of AKR1C4 mRNA (PMID 33819548)
- [Glycochenodeoxycholic Acid co-treated with Deoxycholic Acid co-treated with Chenodeoxycholic Acid co-treated with Glycodeoxycholic Acid co-treated with Glycocholic Acid co-treated with Acetaminophen] results in decreased expression of AKR1C4 mRNA (PMID 33819548)
- [Glycochenodeoxycholic Acid co-treated with Deoxycholic Acid co-treated with Chenodeoxycholic Acid co-treated with Glycodeoxycholic Acid co-treated with Glycocholic Acid co-treated with Atazanavir Sulfate] results in decreased expression of AKR1C4 mRNA (PMID 33819548)
- [Glycochenodeoxycholic Acid co-treated with Deoxycholic Acid co-treated with Chenodeoxycholic Acid co-treated with Glycodeoxycholic Acid co-treated with Glycocholic Acid co-treated with Cyclosporine] results in decreased expression of AKR1C4 mRNA (PMID 33819548)
- [Glycochenodeoxycholic Acid co-treated with Deoxycholic Acid co-treated with Chenodeoxycholic Acid co-treated with Glycodeoxycholic Acid co-treated with Glycocholic Acid co-treated with nefazodone] results in decreased expression of AKR1C4 mRNA (PMID 33819548)
- [Glycochenodeoxycholic Acid co-treated with Deoxycholic Acid co-treated with Chenodeoxycholic Acid co-treated with Glycodeoxycholic Acid co-treated with Glycocholic Acid co-treated with Tartrazine] results in decreased expression of AKR1C4 mRNA (PMID 33819548)
- [Glycochenodeoxycholic Acid co-treated with Deoxycholic Acid co-treated with Chenodeoxycholic Acid co-treated with Glycodeoxycholic Acid co-treated with Glycocholic Acid] results in decreased expression of AKR1C4 mRNA (PMID 33819548)
- [Glycochenodeoxycholic Acid co-treated with Deoxycholic Acid co-treated with Chenodeoxycholic Acid co-treated with Glycodeoxycholic Acid co-treated with Glycocholic Acid co-treated with 6-hydroxy-5-((p- sulfophenyl)azo)-2-naphthalenesulfonic acid disodium salt] results in decreased expression of AKR1D1 mRNA (PMID 33819548)
- [Glycochenodeoxycholic Acid co-treated with Deoxycholic Acid co-treated with Chenodeoxycholic Acid co-treated with Glycodeoxycholic Acid co-treated with Glycocholic Acid co-treated with Acetaminophen] results in decreased expression of AKR1D1 mRNA (PMID 33819548)
- [Glycochenodeoxycholic Acid co-treated with Deoxycholic Acid co-treated with Chenodeoxycholic Acid co-treated with Glycodeoxycholic Acid co-treated with Glycocholic Acid co-treated with Atazanavir Sulfate] results in decreased expression of AKR1D1 mRNA (PMID 33819548)
- [Glycochenodeoxycholic Acid co-treated with Deoxycholic Acid co-treated with Chenodeoxycholic Acid co-treated with Glycodeoxycholic Acid co-treated with Glycocholic Acid co-treated with Cyclosporine] results in decreased expression of AKR1D1 mRNA (PMID 33819548)
- [Glycochenodeoxycholic Acid co-treated with Deoxycholic Acid co-treated with Chenodeoxycholic Acid co-treated with Glycodeoxycholic Acid co-treated with Glycocholic Acid co-treated with nefazodone] results in decreased expression of AKR1D1 mRNA (PMID 33819548)
- [Glycochenodeoxycholic Acid co-treated with Deoxycholic Acid co-treated with Chenodeoxycholic Acid co-treated with Glycodeoxycholic Acid co-treated with Glycocholic Acid co-treated with Tartrazine] results in decreased expression of AKR1D1 mRNA (PMID 33819548)
- [Glycochenodeoxycholic Acid co-treated with Deoxycholic Acid co-treated with Chenodeoxycholic Acid co-treated with Glycodeoxycholic Acid co-treated with Glycocholic Acid] results in decreased expression of AKR1D1 mRNA (PMID 33819548, 34589561)
- [Triclosan co-treated with Glycochenodeoxycholic Acid co-treated with Deoxycholic Acid co-treated with Chenodeoxycholic Acid co-treated with Glycodeoxycholic Acid co-treated with Glycocholic Acid] results in decreased expression of AKR1D1 mRNA (PMID 34589561)
- [Cyclosporine co-treated with Glycochenodeoxycholic Acid co-treated with Deoxycholic Acid co-treated with Chenodeoxycholic Acid co-treated with Glycodeoxycholic Acid co-treated with Glycocholic Acid] results in decreased expression of AKR7A2 mRNA (PMID 32152650)
- [Glycochenodeoxycholic Acid co-treated with Deoxycholic Acid co-treated with Chenodeoxycholic Acid co-treated with Glycodeoxycholic Acid co-treated with Glycocholic Acid co-treated with Tartrazine] results in decreased expression of AKR7A2 mRNA (PMID 33819548)
- [Atazanavir Sulfate co-treated with Glycochenodeoxycholic Acid co-treated with Deoxycholic Acid co-treated with Chenodeoxycholic Acid co-treated with Glycodeoxycholic Acid co-treated with Glycocholic Acid] results in decreased expression of AKR7A3 mRNA (PMID 32152650)
- [Cyclosporine co-treated with Glycochenodeoxycholic Acid co-treated with Deoxycholic Acid co-treated with Chenodeoxycholic Acid co-treated with Glycodeoxycholic Acid co-treated with Glycocholic Acid] results in decreased expression of AKR7A3 mRNA (PMID 32152650)
- [Glycochenodeoxycholic Acid co-treated with Deoxycholic Acid co-treated with Chenodeoxycholic Acid co-treated with Glycodeoxycholic Acid co-treated with Glycocholic Acid co-treated with 6-hydroxy-5-((p- sulfophenyl)azo)-2-naphthalenesulfonic acid disodium salt] results in decreased expression of AKR7A3 mRNA (PMID 33819548)
- [Glycochenodeoxycholic Acid co-treated with Deoxycholic Acid co-treated with Chenodeoxycholic Acid co-treated with Glycodeoxycholic Acid co-treated with Glycocholic Acid co-treated with Acetaminophen] results in decreased expression of AKR7A3 mRNA (PMID 33819548)
- [Glycochenodeoxycholic Acid co-treated with Deoxycholic Acid co-treated with Chenodeoxycholic Acid co-treated with Glycodeoxycholic Acid co-treated with Glycocholic Acid co-treated with Tartrazine] results in decreased expression of AKR7A3 mRNA (PMID 33819548)
- [Glycochenodeoxycholic Acid co-treated with Deoxycholic Acid co-treated with Chenodeoxycholic Acid co-treated with Glycodeoxycholic Acid co-treated with Glycocholic Acid co-treated with Triclosan] results in decreased expression of AKR7A3 mRNA (PMID 33819548)
- [nefazodone co-treated with Glycochenodeoxycholic Acid co-treated with Deoxycholic Acid co-treated with Chenodeoxycholic Acid co-treated with Glycodeoxycholic Acid co-treated with Glycocholic Acid] results in decreased expression of AKR7A3 mRNA (PMID 32152650)
- [Glycochenodeoxycholic Acid co-treated with Deoxycholic Acid co-treated with Chenodeoxycholic Acid co-treated with Glycodeoxycholic Acid co-treated with Glycocholic Acid co-treated with 6-hydroxy-5-((p- sulfophenyl)azo)-2-naphthalenesulfonic acid disodium salt] results in decreased expression of ALB mRNA (PMID 33819548)
- [Glycochenodeoxycholic Acid co-treated with Deoxycholic Acid co-treated with Chenodeoxycholic Acid co-treated with Glycodeoxycholic Acid co-treated with Glycocholic Acid co-treated with Acetaminophen] results in decreased expression of ALB mRNA (PMID 33819548)
- [Glycochenodeoxycholic Acid co-treated with Deoxycholic Acid co-treated with Chenodeoxycholic Acid co-treated with Glycodeoxycholic Acid co-treated with Glycocholic Acid co-treated with Atazanavir Sulfate] results in decreased expression of ALB mRNA (PMID 33819548)
- [Glycochenodeoxycholic Acid co-treated with Deoxycholic Acid co-treated with Chenodeoxycholic Acid co-treated with Glycodeoxycholic Acid co-treated with Glycocholic Acid co-treated with Cyclosporine] results in decreased expression of ALB mRNA (PMID 33819548)
- [Glycochenodeoxycholic Acid co-treated with Deoxycholic Acid co-treated with Chenodeoxycholic Acid co-treated with Glycodeoxycholic Acid co-treated with Glycocholic Acid co-treated with nefazodone] results in decreased expression of ALB mRNA (PMID 33819548)
- [Glycochenodeoxycholic Acid co-treated with Deoxycholic Acid co-treated with Chenodeoxycholic Acid co-treated with Glycodeoxycholic Acid co-treated with Glycocholic Acid co-treated with Tartrazine] results in decreased expression of ALB mRNA (PMID 33819548)
- [Glycochenodeoxycholic Acid co-treated with Deoxycholic Acid co-treated with Chenodeoxycholic Acid co-treated with Glycodeoxycholic Acid co-treated with Glycocholic Acid] results in decreased expression of ALB mRNA (PMID 33819548)
- [6-hydroxy-5-((p- sulfophenyl)azo)-2-naphthalenesulfonic acid disodium salt co-treated with Glycochenodeoxycholic Acid co-treated with Deoxycholic Acid co-treated with Chenodeoxycholic Acid co-treated with Glycodeoxycholic Acid co-treated with Glycocholic Acid] results in decreased expression of ALDH8A1 mRNA (PMID 34589561)
- [6-hydroxy-5-((p- sulfophenyl)azo)-2-naphthalenesulfonic acid disodium salt co-treated with Glycochenodeoxycholic Acid co-treated with Deoxycholic Acid co-treated with Chenodeoxycholic Acid co-treated with Glycodeoxycholic Acid co-treated with Glycocholic Acid] results in decreased expression of ALDOB mRNA (PMID 34589561)
- [Acetaminophen co-treated with Glycochenodeoxycholic Acid co-treated with Deoxycholic Acid co-treated with Chenodeoxycholic Acid co-treated with Glycodeoxycholic Acid co-treated with Glycocholic Acid] results in decreased expression of ALDOB mRNA (PMID 34589561)
- [Glycochenodeoxycholic Acid co-treated with Deoxycholic Acid co-treated with Chenodeoxycholic Acid co-treated with Glycodeoxycholic Acid co-treated with Glycocholic Acid] results in decreased expression of ALDOB mRNA (PMID 34589561)
- [Tartrazine co-treated with Glycochenodeoxycholic Acid co-treated with Deoxycholic Acid co-treated with Chenodeoxycholic Acid co-treated with Glycodeoxycholic Acid co-treated with Glycocholic Acid] results in decreased expression of ALDOB mRNA (PMID 34589561)
- [Triclosan co-treated with Glycochenodeoxycholic Acid co-treated with Deoxycholic Acid co-treated with Chenodeoxycholic Acid co-treated with Glycodeoxycholic Acid co-treated with Glycocholic Acid] results in decreased expression of ALDOB mRNA (PMID 34589561)
- [Glycochenodeoxycholic Acid co-treated with Deoxycholic Acid co-treated with Chenodeoxycholic Acid co-treated with Glycodeoxycholic Acid co-treated with Glycocholic Acid co-treated with 6-hydroxy-5-((p- sulfophenyl)azo)-2-naphthalenesulfonic acid disodium salt] results in decreased expression of ALPP mRNA (PMID 33819548)
- [Glycochenodeoxycholic Acid co-treated with Deoxycholic Acid co-treated with Chenodeoxycholic Acid co-treated with Glycodeoxycholic Acid co-treated with Glycocholic Acid co-treated with Acetaminophen] results in decreased expression of ALPP mRNA (PMID 33819548)
- [Glycochenodeoxycholic Acid co-treated with Deoxycholic Acid co-treated with Chenodeoxycholic Acid co-treated with Glycodeoxycholic Acid co-treated with Glycocholic Acid co-treated with Atazanavir Sulfate] results in decreased expression of ALPP mRNA (PMID 33819548)
- [Glycochenodeoxycholic Acid co-treated with Deoxycholic Acid co-treated with Chenodeoxycholic Acid co-treated with Glycodeoxycholic Acid co-treated with Glycocholic Acid co-treated with Cyclosporine] results in decreased expression of ALPP mRNA (PMID 33819548)
- [Glycochenodeoxycholic Acid co-treated with Deoxycholic Acid co-treated with Chenodeoxycholic Acid co-treated with Glycodeoxycholic Acid co-treated with Glycocholic Acid co-treated with nefazodone] results in decreased expression of ALPP mRNA (PMID 33819548)
- [Glycochenodeoxycholic Acid co-treated with Deoxycholic Acid co-treated with Chenodeoxycholic Acid co-treated with Glycodeoxycholic Acid co-treated with Glycocholic Acid] results in decreased expression of AMDHD1 mRNA (PMID 34589561)
- [Glycochenodeoxycholic Acid co-treated with Deoxycholic Acid co-treated with Chenodeoxycholic Acid co-treated with Glycodeoxycholic Acid co-treated with Glycocholic Acid co-treated with 6-hydroxy-5-((p- sulfophenyl)azo)-2-naphthalenesulfonic acid disodium salt] results in increased expression of AMPD3 mRNA (PMID 33819548)
- [Glycochenodeoxycholic Acid co-treated with Deoxycholic Acid co-treated with Chenodeoxycholic Acid co-treated with Glycodeoxycholic Acid co-treated with Glycocholic Acid co-treated with Atazanavir Sulfate] results in increased expression of AMPD3 mRNA (PMID 33819548)
- [Glycochenodeoxycholic Acid co-treated with Deoxycholic Acid co-treated with Chenodeoxycholic Acid co-treated with Glycodeoxycholic Acid co-treated with Glycocholic Acid co-treated with Cyclosporine] results in increased expression of AMPD3 mRNA (PMID 33819548)
- [Glycochenodeoxycholic Acid co-treated with Deoxycholic Acid co-treated with Chenodeoxycholic Acid co-treated with Glycodeoxycholic Acid co-treated with Glycocholic Acid co-treated with nefazodone] results in increased expression of AMPD3 mRNA (PMID 33819548)
- [Glycochenodeoxycholic Acid co-treated with Deoxycholic Acid co-treated with Chenodeoxycholic Acid co-treated with Glycodeoxycholic Acid co-treated with Glycocholic Acid co-treated with Tartrazine] results in increased expression of AMPD3 mRNA (PMID 33819548)
- [Tartrazine co-treated with Glycochenodeoxycholic Acid co-treated with Deoxycholic Acid co-treated with Chenodeoxycholic Acid co-treated with Glycodeoxycholic Acid co-treated with Glycocholic Acid] results in decreased expression of ANGPTL3 mRNA (PMID 34589561)
- [6-hydroxy-5-((p- sulfophenyl)azo)-2-naphthalenesulfonic acid disodium salt co-treated with Glycochenodeoxycholic Acid co-treated with Deoxycholic Acid co-treated with Chenodeoxycholic Acid co-treated with Glycodeoxycholic Acid co-treated with Glycocholic Acid] results in decreased expression of ANLN mRNA (PMID 34589561)
- [Glycochenodeoxycholic Acid co-treated with Deoxycholic Acid co-treated with Chenodeoxycholic Acid co-treated with Glycodeoxycholic Acid co-treated with Glycocholic Acid] results in increased expression of AOC3 mRNA (PMID 34589561)
- [Cyclosporine co-treated with Glycochenodeoxycholic Acid co-treated with Deoxycholic Acid co-treated with Chenodeoxycholic Acid co-treated with Glycodeoxycholic Acid co-treated with Glycocholic Acid] results in decreased expression of AOX1 mRNA (PMID 32152650)
- [nefazodone co-treated with Glycochenodeoxycholic Acid co-treated with Deoxycholic Acid co-treated with Chenodeoxycholic Acid co-treated with Glycodeoxycholic Acid co-treated with Glycocholic Acid] results in decreased expression of AOX1 mRNA (PMID 32152650)
- [Glycochenodeoxycholic Acid co-treated with Deoxycholic Acid co-treated with Chenodeoxycholic Acid co-treated with Glycodeoxycholic Acid co-treated with Glycocholic Acid co-treated with Acetaminophen] results in decreased expression of APOA1 mRNA (PMID 33819548)
- [Glycochenodeoxycholic Acid co-treated with Deoxycholic Acid co-treated with Chenodeoxycholic Acid co-treated with Glycodeoxycholic Acid co-treated with Glycocholic Acid co-treated with Atazanavir Sulfate] results in decreased expression of APOA1 mRNA (PMID 33819548)
- [Glycochenodeoxycholic Acid co-treated with Deoxycholic Acid co-treated with Chenodeoxycholic Acid co-treated with Glycodeoxycholic Acid co-treated with Glycocholic Acid co-treated with Cyclosporine] results in decreased expression of APOA1 mRNA (PMID 33819548)
- [Glycochenodeoxycholic Acid co-treated with Deoxycholic Acid co-treated with Chenodeoxycholic Acid co-treated with Glycodeoxycholic Acid co-treated with Glycocholic Acid co-treated with nefazodone] results in decreased expression of APOA1 mRNA (PMID 33819548)
- [Glycochenodeoxycholic Acid co-treated with Deoxycholic Acid co-treated with Chenodeoxycholic Acid co-treated with Glycodeoxycholic Acid co-treated with Glycocholic Acid co-treated with Tartrazine] results in decreased expression of APOA1 mRNA (PMID 33819548)
- [Glycochenodeoxycholic Acid co-treated with Deoxycholic Acid co-treated with Chenodeoxycholic Acid co-treated with Glycodeoxycholic Acid co-treated with Glycocholic Acid] results in decreased expression of APOA1 mRNA (PMID 33819548)
- [6-hydroxy-5-((p- sulfophenyl)azo)-2-naphthalenesulfonic acid disodium salt co-treated with Glycochenodeoxycholic Acid co-treated with Deoxycholic Acid co-treated with Chenodeoxycholic Acid co-treated with Glycodeoxycholic Acid co-treated with Glycocholic Acid] results in increased expression of AQP4 mRNA (PMID 34589561)
- [Acetaminophen co-treated with Glycochenodeoxycholic Acid co-treated with Deoxycholic Acid co-treated with Chenodeoxycholic Acid co-treated with Glycodeoxycholic Acid co-treated with Glycocholic Acid] results in decreased expression of ARG1 mRNA (PMID 34589561)
- [Tartrazine co-treated with Glycochenodeoxycholic Acid co-treated with Deoxycholic Acid co-treated with Chenodeoxycholic Acid co-treated with Glycodeoxycholic Acid co-treated with Glycocholic Acid] results in decreased expression of ARG1 mRNA (PMID 34589561)
- [Acetaminophen co-treated with Glycochenodeoxycholic Acid co-treated with Deoxycholic Acid co-treated with Chenodeoxycholic Acid co-treated with Glycodeoxycholic Acid co-treated with Glycocholic Acid] results in increased expression of ARG2 mRNA (PMID 34589561)
- [Tartrazine co-treated with Glycochenodeoxycholic Acid co-treated with Deoxycholic Acid co-treated with Chenodeoxycholic Acid co-treated with Glycodeoxycholic Acid co-treated with Glycocholic Acid] results in increased expression of ARG2 mRNA (PMID 34589561)
- [Acetaminophen co-treated with Glycochenodeoxycholic Acid co-treated with Deoxycholic Acid co-treated with Chenodeoxycholic Acid co-treated with Glycodeoxycholic Acid co-treated with Glycocholic Acid] results in increased expression of ARL4C mRNA (PMID 34589561)
- [Glycochenodeoxycholic Acid co-treated with Deoxycholic Acid co-treated with Chenodeoxycholic Acid co-treated with Glycodeoxycholic Acid co-treated with Glycocholic Acid] results in decreased expression of ASCL1 mRNA (PMID 34589561)
- [Triclosan co-treated with Glycochenodeoxycholic Acid co-treated with Deoxycholic Acid co-treated with Chenodeoxycholic Acid co-treated with Glycodeoxycholic Acid co-treated with Glycocholic Acid] results in decreased expression of ASCL1 mRNA (PMID 34589561)
- [Acetaminophen co-treated with Glycochenodeoxycholic Acid co-treated with Deoxycholic Acid co-treated with Chenodeoxycholic Acid co-treated with Glycodeoxycholic Acid co-treated with Glycocholic Acid] results in increased expression of ASNS mRNA (PMID 34589561)
- [Acetaminophen co-treated with Glycochenodeoxycholic Acid co-treated with Deoxycholic Acid co-treated with Chenodeoxycholic Acid co-treated with Glycodeoxycholic Acid co-treated with Glycocholic Acid] results in increased expression of ATF3 mRNA (PMID 34589561)
- [Atazanavir Sulfate co-treated with Glycochenodeoxycholic Acid co-treated with Deoxycholic Acid co-treated with Chenodeoxycholic Acid co-treated with Glycodeoxycholic Acid co-treated with Glycocholic Acid] results in increased expression of ATF4 mRNA (PMID 32152650)
- [Cyclosporine co-treated with Glycochenodeoxycholic Acid co-treated with Deoxycholic Acid co-treated with Chenodeoxycholic Acid co-treated with Glycodeoxycholic Acid co-treated with Glycocholic Acid] results in increased expression of ATF4 mRNA (PMID 32152650)
- [Glycochenodeoxycholic Acid co-treated with Deoxycholic Acid co-treated with Chenodeoxycholic Acid co-treated with Glycodeoxycholic Acid co-treated with Glycocholic Acid] results in decreased expression of ATF4 mRNA (PMID 32152650)
- [nefazodone co-treated with Glycochenodeoxycholic Acid co-treated with Deoxycholic Acid co-treated with Chenodeoxycholic Acid co-treated with Glycodeoxycholic Acid co-treated with Glycocholic Acid] results in increased expression of ATF4 mRNA (PMID 32152650)
- [Atazanavir Sulfate co-treated with Glycochenodeoxycholic Acid co-treated with Deoxycholic Acid co-treated with Chenodeoxycholic Acid co-treated with Glycodeoxycholic Acid co-treated with Glycocholic Acid] results in increased expression of ATF6 mRNA (PMID 32152650)
- [Cyclosporine co-treated with Glycochenodeoxycholic Acid co-treated with Deoxycholic Acid co-treated with Chenodeoxycholic Acid co-treated with Glycodeoxycholic Acid co-treated with Glycocholic Acid] results in increased expression of ATF6 mRNA (PMID 32152650)
- [nefazodone co-treated with Glycochenodeoxycholic Acid co-treated with Deoxycholic Acid co-treated with Chenodeoxycholic Acid co-treated with Glycodeoxycholic Acid co-treated with Glycocholic Acid] results in increased expression of ATF6 mRNA (PMID 32152650)
- [Atazanavir Sulfate co-treated with Glycochenodeoxycholic Acid co-treated with Deoxycholic Acid co-treated with Chenodeoxycholic Acid co-treated with Glycodeoxycholic Acid co-treated with Glycocholic Acid] results in increased expression of ATG7 mRNA (PMID 32152650)
- [Cyclosporine co-treated with Glycochenodeoxycholic Acid co-treated with Deoxycholic Acid co-treated with Chenodeoxycholic Acid co-treated with Glycodeoxycholic Acid co-treated with Glycocholic Acid] results in increased expression of ATG7 mRNA (PMID 32152650)
- [nefazodone co-treated with Glycochenodeoxycholic Acid co-treated with Deoxycholic Acid co-treated with Chenodeoxycholic Acid co-treated with Glycodeoxycholic Acid co-treated with Glycocholic Acid] results in increased expression of ATG7 mRNA (PMID 32152650)
- [Acetaminophen co-treated with Glycochenodeoxycholic Acid co-treated with Deoxycholic Acid co-treated with Chenodeoxycholic Acid co-treated with Glycodeoxycholic Acid co-treated with Glycocholic Acid] results in increased expression of ATP8A1 mRNA (PMID 34589561)
- [Glycochenodeoxycholic Acid co-treated with Deoxycholic Acid co-treated with Chenodeoxycholic Acid co-treated with Glycodeoxycholic Acid co-treated with Glycocholic Acid co-treated with Acetaminophen] results in decreased expression of ATP8B1 mRNA (PMID 33819548)
- [Glycochenodeoxycholic Acid co-treated with Deoxycholic Acid co-treated with Chenodeoxycholic Acid co-treated with Glycodeoxycholic Acid co-treated with Glycocholic Acid co-treated with Atazanavir Sulfate] results in decreased expression of ATP8B1 mRNA (PMID 33819548)
- [Glycochenodeoxycholic Acid co-treated with Deoxycholic Acid co-treated with Chenodeoxycholic Acid co-treated with Glycodeoxycholic Acid co-treated with Glycocholic Acid co-treated with Cyclosporine] results in decreased expression of ATP8B1 mRNA (PMID 33819548)
- [Glycochenodeoxycholic Acid co-treated with Deoxycholic Acid co-treated with Chenodeoxycholic Acid co-treated with Glycodeoxycholic Acid co-treated with Glycocholic Acid co-treated with Tartrazine] results in decreased expression of ATP8B1 mRNA (PMID 33819548)
- [6-hydroxy-5-((p- sulfophenyl)azo)-2-naphthalenesulfonic acid disodium salt co-treated with Glycochenodeoxycholic Acid co-treated with Deoxycholic Acid co-treated with Chenodeoxycholic Acid co-treated with Glycodeoxycholic Acid co-treated with Glycocholic Acid] results in increased expression of ATP8B5P mRNA (PMID 34589561)
- [Tartrazine co-treated with Glycochenodeoxycholic Acid co-treated with Deoxycholic Acid co-treated with Chenodeoxycholic Acid co-treated with Glycodeoxycholic Acid co-treated with Glycocholic Acid] results in increased expression of ATP8B5P mRNA (PMID 34589561)
- [Glycochenodeoxycholic Acid co-treated with Deoxycholic Acid co-treated with Chenodeoxycholic Acid co-treated with Glycodeoxycholic Acid co-treated with Glycocholic Acid co-treated with Acetaminophen] results in decreased expression of BAAT mRNA (PMID 33819548)
- [Glycochenodeoxycholic Acid co-treated with Deoxycholic Acid co-treated with Chenodeoxycholic Acid co-treated with Glycodeoxycholic Acid co-treated with Glycocholic Acid co-treated with Atazanavir Sulfate] results in decreased expression of BAAT mRNA (PMID 33819548)
- [Glycochenodeoxycholic Acid co-treated with Deoxycholic Acid co-treated with Chenodeoxycholic Acid co-treated with Glycodeoxycholic Acid co-treated with Glycocholic Acid co-treated with Cyclosporine] results in decreased expression of BAAT mRNA (PMID 33819548)
- [Glycochenodeoxycholic Acid co-treated with Deoxycholic Acid co-treated with Chenodeoxycholic Acid co-treated with Glycodeoxycholic Acid co-treated with Glycocholic Acid co-treated with nefazodone] results in decreased expression of BAAT mRNA (PMID 33819548)
- [Glycochenodeoxycholic Acid co-treated with Deoxycholic Acid co-treated with Chenodeoxycholic Acid co-treated with Glycodeoxycholic Acid co-treated with Glycocholic Acid co-treated with Tartrazine] results in decreased expression of BAAT mRNA (PMID 33819548)
- [Glycochenodeoxycholic Acid co-treated with Deoxycholic Acid co-treated with Chenodeoxycholic Acid co-treated with Glycodeoxycholic Acid co-treated with Glycocholic Acid co-treated with Tartrazine] results in increased expression of BACH1 mRNA (PMID 33819548)
- [Glycochenodeoxycholic Acid co-treated with Deoxycholic Acid co-treated with Chenodeoxycholic Acid co-treated with Glycodeoxycholic Acid co-treated with Glycocholic Acid co-treated with 6-hydroxy-5-((p- sulfophenyl)azo)-2-naphthalenesulfonic acid disodium salt] results in increased expression of BCL2L1 mRNA (PMID 33819548)
- [Glycochenodeoxycholic Acid co-treated with Deoxycholic Acid co-treated with Chenodeoxycholic Acid co-treated with Glycodeoxycholic Acid co-treated with Glycocholic Acid co-treated with Atazanavir Sulfate] results in increased expression of BCL2L1 mRNA (PMID 33819548)
- [Glycochenodeoxycholic Acid co-treated with Deoxycholic Acid co-treated with Chenodeoxycholic Acid co-treated with Glycodeoxycholic Acid co-treated with Glycocholic Acid co-treated with Cyclosporine] results in increased expression of BCL2L1 mRNA (PMID 33819548)
- [Glycochenodeoxycholic Acid co-treated with Deoxycholic Acid co-treated with Chenodeoxycholic Acid co-treated with Glycodeoxycholic Acid co-treated with Glycocholic Acid co-treated with nefazodone] results in increased expression of BCL2L1 mRNA (PMID 33819548)
- [Glycochenodeoxycholic Acid co-treated with Deoxycholic Acid co-treated with Chenodeoxycholic Acid co-treated with Glycodeoxycholic Acid co-treated with Glycocholic Acid co-treated with Tartrazine] results in increased expression of BCL2L1 mRNA (PMID 33819548)
- [Glycochenodeoxycholic Acid co-treated with Deoxycholic Acid co-treated with Chenodeoxycholic Acid co-treated with Glycodeoxycholic Acid co-treated with Glycocholic Acid] results in increased expression of BCL2L1 mRNA (PMID 33819548)
- [6-hydroxy-5-((p- sulfophenyl)azo)-2-naphthalenesulfonic acid disodium salt co-treated with Glycochenodeoxycholic Acid co-treated with Deoxycholic Acid co-treated with Chenodeoxycholic Acid co-treated with Glycodeoxycholic Acid co-treated with Glycocholic Acid] results in increased expression of BTBD11 mRNA (PMID 34589561)
- [Glycochenodeoxycholic Acid co-treated with Deoxycholic Acid co-treated with Chenodeoxycholic Acid co-treated with Glycodeoxycholic Acid co-treated with Glycocholic Acid] results in increased expression of BTBD11 mRNA (PMID 34589561)
- [6-hydroxy-5-((p- sulfophenyl)azo)-2-naphthalenesulfonic acid disodium salt co-treated with Glycochenodeoxycholic Acid co-treated with Deoxycholic Acid co-treated with Chenodeoxycholic Acid co-treated with Glycodeoxycholic Acid co-treated with Glycocholic Acid] results in decreased expression of C1QTNF7 mRNA (PMID 34589561)
